# CAZyme families acting on xylan;chitin;cellulose

Family to substrate map curated by dbCAN from CAZy.

CBM37: Modules of approx. 100 residues, conserved in numerous R. albus polysaccharide-degrading enzymes and other proteins from this bacterium. Several members of CBM37 have been shown to exhibit rather broad binding specificity to xylan, chitin, microcrystalline and phosphoric-acid swollen cellulose, as well as more heterogeneous substrates, such as alfalfa cell walls, banana stem and wheat straw.; acts on xylan, chitin, microcrystalline and phosphoric-acid swollen cellulose, as well as more heterogeneous substrates, such as alfalfa cell walls, banana stem and wheat straw.